Complex: Cleavage and polyadenylation specificity factor complex
Organism: Saccharomyces cerevisiae S288C
Complex Portal accession: CPX-1053
Also called: CPF complex; CPSF complex; Cleavage and polyadenylation factor complex

Endonuclease complex required for mRNA 3' end processing to form a defined 3' end of the transcribed RNA. The complex cleaves pre-mRNAs, adds a polyadenylate tail, and triggers transcription termination. The 3' end of mature mRNAs is generated by a site-specific endonucleolytic cleavage of an internal phosphodiester bond of the primary transcript by YSH1. The upstream cleavage product generated is then polyadenylated by PAP1 to form a 50-90 adenosine tail at its 3-prime hydroxyl end, which is required for nuclear export, translation, and stability of mRNA. The downstream cleavage product is rapidly degraded. Cleavage and polyadenylation cycles are regulated by phosphorylation/dephosphorylation. Phosphorylation of CPF is inhibitory to polyadenylation therefore dephosphorylation of CPF by GLC7 is required to switch the processing complex to one competent for poly(A) addition.

Properties: The nuclease, polymerase, and phosphatase activities of the CPF complex are organized into three modules. The poly(A) polymerase module contains five subunits: CFT1, PFS2, PAP1, FLP1, and YTH1 CFT1 forms the core of the complex and is composed of three seven-bladed beta-propellers followed by a C-terminal helical domain. The nuclease module is composed of three subunits (YSH1, CFT2, and MPE1), whereas the phosphatase module contains seven subunits (PTA1, REF2, PTI1, SWD2, GLC7, SSU72, and SYC1). The modules may be held together by hydrophobic interactions which may be dynamic.

Gene Ontology: RNA binding (GO:0003723); mRNA cleavage and polyadenylation specificity factor complex (GO:0005847); endoribonuclease activity, producing 3'-phosphomonoesters (GO:0016892); termination of RNA polymerase II transcription, poly(A)-coupled (GO:0030846); protein serine/threonine phosphatase activity (GO:0004722); ATP binding (GO:0005524); nucleus (GO:0005634)

Components:
- magnesium(2+) (CHEBI:18420), 2 copies
- manganese(2+) (CHEBI:29035), 2 copies
- zinc(2+) (CHEBI:29105), 2 copies
- PAP1 (Poly(A) polymerase, UniProt P29468)
- GLC7 (Serine/threonine-protein phosphatase PP1-2, UniProt P32598), 1 copy
- MPE1 (Protein MPE1, UniProt P35728)
- SWD2 (COMPASS component SWD2, UniProt P36104)
- PTI1 (Protein PTI1, UniProt P39927)
- REF2 (RNA end formation protein 2, UniProt P42073), 1 copy
- PFS2 (Polyadenylation factor subunit 2, UniProt P42841)
- FIP1 (Pre-mRNA polyadenylation factor FIP1, UniProt P45976)
- SSU72 (RNA polymerase II subunit A C-terminal domain phosphatase SSU72, UniProt P53538)
- PTA1 (Pre-tRNA-processing protein PTA1, UniProt Q01329), 1 copy
- YTH1 (mRNA 3'-end-processing protein YTH1, UniProt Q06102)
- YSH1 (Endoribonuclease YSH1, UniProt Q06224)
- CFT1 (Protein CFT1, UniProt Q06632)
- SYC1 (Protein SYC1, UniProt Q08553), 1 copy
- CFT2 (Cleavage factor two protein 2, UniProt Q12102)

EC: 3.1.3.16, 3.1.27, 2.7.7.19
Rhea reactions: RHEA:11332, RHEA:20629, RHEA:47004
PDB structures: 3C66, 6eoj
EMDB maps: EMD-3908
Evidence: physical interaction evidence used in manual assertion (ECO:0000353); intact:EBI-3401931
References: PMID 29074584